Inhibition of 11β-Hydroxysteroid Dehydrogenase leading to decreased population trajectory
Adverse outcome pathway 348, AOP-Wiki. Short name: 11βHSD inhibition, decreased population trajectory
OECD status: Under Development

Abstract:
This AOP links inhibition of 11βHSD to reproductive toxicity in fish. This AOP describes impaired spermatogenesis that may result from the inhibition of 11βHSD. Chemical inhibition of 11βHSD, the molecular-initiating event (MIE), results in decreased 11-KT and cortisone synthesis. The reduction of 11-KT induces the cumulative cortisol by enzymatic conversion insufficiency of cortisone, which leads to decreased spermatogonial proliferation. Impaired fertility is a significant endpoint for evaluation of reproductive toxicity caused by endocrine disruption. It can be used as an endpoint for endocrine disruptor screening. Therefore, this AOP would be useful to identify chemicals with known potential to affect male fish fertility.

Events in order:
1. Molecular initiating event: Inhibition of 11β-HSD [molecular level]
2. Key event: Decreased,  plasma 11-ketotestosterone level [tissue level]
3. Key event: Impaired, Spermatogenesis [organ level]
4. Key event: decreased, Fertility [individual level]
5. Adverse outcome: Decrease, Population growth rate [population level]

Causal links:
- Inhibition of 11β-HSD -> Decreased,  plasma 11-ketotestosterone level (adjacent, evidence high, quantitative understanding moderate)
- Decreased,  plasma 11-ketotestosterone level -> Impaired, Spermatogenesis (adjacent, evidence high, quantitative understanding moderate)
- Impaired, Spermatogenesis -> decreased, Fertility (adjacent, evidence high, quantitative understanding high)
- decreased, Fertility -> Decrease, Population growth rate (adjacent, evidence high, quantitative understanding high)

Prototypical stressors: N-(5-Hydroxytricyclo[3.3.1.13,7]dec-2-yl)-α,α-dimethyl-4-[5-(trifluoromethyl)-2-pyridinyl]-1-piperazineacetamide; Carbenoxolone (CAS 5697-56-3); Glycyrrhizin (CAS 1405-86-3); PF915275

Taxa (evidence): fish (high)
Life stages: Adult, reproductively mature (moderate)
Sex: Male (high)

Background:
In fish spermatogenesis,11-KT is the main androgen in teleosts, where it has functions in spermatogenesis and their main action of 11-beta dehydrogenase(11βHSD Type 2) is generally regarded as the induction of sperm maturation. it has also its role is to protect these tissues from an excess of cortisol. Stress conditions or inhibition of 11bHSD dehydrogenase activities result in a cortisol excess in the Leydig cells. A surplus of glucocorticoids causes delayed genomic repression of 11KT production through GR or a rapid nongenomic decrease in 11 KT production. The rapid depression has been hypothesized to occur via the putative plasma membrane corticosteroid receptor11βHSD2 is unidirectional with NAD+ as a cofactor. It is expressed not only in mineralocorticoid sensitive tissues such as testis.11βHSD has enzyme activities, metabolizing cortisol to cortisone, and 11 beta -hydroxytestosterone to 11-ketotestosterone (11-KT) which is the main androgen functions spermatogenesis. Especially, spermatogenesis can induce by 11-ketotestosterone(11-KT), a significant androgen in teleost. However, excess circulating cortisol, which is produced by 11β-hydroxylase and decline of 11KT by 11βHSD inhibition, leads to inhibition of the DNA replication in spermatogonial mitosis, gonadal function, and spermatogonial proliferation in male fish.
Acknowledgements: This research was supported by the National Research Council of Science & Technology(NST) grant by the Korea government (MSIP) (No. CAP-17-01-KIST Europe)

Regulatory relevance (Decrease, Population growth rate):
Maintenance of sustainable fish and wildlife populations (i.e., adequate to ensure long-term delivery of valued ecosystem services) is a widely accepted regulatory goal upon which risk assessments and risk management decisions are based.

Overall assessment:
11KT has functions in spermatogenesis and their main action of 11βHSD Type 2 is generally regarded as the induction of sperm maturation thus,This AOP will start with reviews about inhibitors of 11βHSD2 as MIE. Stressors for inhibiton were found in table and 11βHSD1 inhibitors were also denoted in previous studies (Jana Vitku et al 2016) . We will further find KERs with Androgen antagonisms and their impact on male fish.
To do | Expected duration
Building the AOP frame | Development of KEs | 6 month
Production of experimental data using inhibitors | 18 month
Overall assessment of the AOP | Biological domain of applicability | 3 month
Essentiality of all KEs | 3 month
Evidence supporting all KERs | 5 month
Quantitative WoE considerations | 5 month
Quantitative understanding for each KER | 6 month

Domain of applicability:
Domain(s) of Applicability
Chemical: This AOP applies to inhibitors of 11KT (Androgen antagonists). Compounds which can bind the 11βHSD as follows
Inhibitors of 11bHSD2 | Testing system | IC50(μM)
(1E,4E)-1,5-Bis(3-methylthiophen-2-yl)penta-1,4-dien-3-one | Human microsomes | 19.58
Abietic acid | HEK 293 cells | 12
Zearalenone | HEK 293 cells | 107
Fusidic acid | HEK 293 cells | 134
Euphane-3b,20-dihydroxy-24-ene | HEK 293 cells | 8.18
Kansuinone | HEK 293 cells | 2.63
Euphol | HEK 293 cells | 0.4
Kansenone | HEK 293 cells | 0.11
(24R)-Eupha-8,25-diene-3b,24-diol | HEK 293 cells | 1.69
(20R,23E)-Eupha-8,23-diene-3b,25-diol | HEK 293 cells | 0.67
Carbenoxolone | CHO cells | 0.02
Endosulfan | HEK 293 cells | 61
BPA | HEK 293 cells | 50
Disulfiram | HEK 293 cells | 0.13
Thiram | HEK 293 cells | 0.13
Diethyldithiocarbamate (DEDTC) | HEK 293 cells | 1.7
HEK 293 cells | 6.3
Pyrrolidine dithiocarbamate (PDTC) | HEK 293 cells | 6.3
Maneb | HEK 293 cells | 0.75
Zineb | HEK 293 cells | 1.42
Diphenyltin | HEK 293 cells | 2.89
Human microsomes | 3.3
HEK 293 cells | 3.19
Triphenyltin | HEK 293 cells | 0.99
Human microsomes | 16.5
HEK 293 cells | 1.9
Tributyltin | HEK 293 cells | 1.52
HEK 293 cells | 1.95
Dibutyltin | HEK 293 cells | 5.03
Human microsomes | 8.9
4-t-Octylphenol | HEK 293 cells | 30
Human microsomes | 20.3
4-Nonylphenol | HEK 293 cells | 79
4-n-Octylphenol | Human microsomes | 23.5
4-n-Nonylphenol | Human microsomes | 26.2
Dicyclohexyl phtalate | Human microsomes | 46.5
Rat microsomes | 32.64
Dipropyl phthalate | Rat microsomes | 85.59
Di-n-butyl phthlate | Rat microsomes | 13.69
Mono(2-ethylhexyl)phthalate | Rat microsomes | 121.8
Mono(2-ethylhexyl)phthalate | Human microsomes | 110.8
Perfluorooctyl sulphonate | Human microsomes | 0.05
Rat microsomes | 0.29
Perfluorooctanoic acid | Human microsomes | 24.41
Rat microsomes | 3.8
Perfluorohexanesulfonate | Human microsomes | 18.97
Rat microsomes | 62.87
2-Bis(p-hydroxyphenyl)-1,1,1-trichloroethane | Human microsomes | 55.57
Rat microsomes | 12.96
Source: Journal of Steroid Biochemistry & Molecular Biology 2016 Jan;155(Pt B):207-16
Sex: The AOP applies to males only.
Life stages: The relevant life stages for this AOP are reproductively mature spermatogenesis.
Taxonomic: At present, the assumed taxonomic applicability domain of this AOP is iteroparous teleost fish species.

Essentiality of the key events:
- Many studies showed that the essentiality of the proposed sequence of key events in teleost.
- The essentiality of the proposed negative regulation of 11βHSD is supported by experimental work that evaluated the ability of inhibition to reduce 11KT production in vitro and in vivo

Known modulating factors:
Modulating Factor (MF) | Influence or Outcome | KER(s) involved
| |

Potential applications:
A decrease in 11keto levels leads afterward to adverse changes in spermatogenesis. Therefore, it seems that 11βHSD could be a target for EDs and this could be one of the possible mechanisms of endocrine disruption in the testis that leads to impaired spermatogenesis. Consequently, this AOP can be applied to the prediction of VMG-eco and relevant to EDTA caused by the inhibition of 11β-HSD.

References:
- Roles of 11β-Hydroxysteroid Dehydrogenase in Fish Spermatogenesis. Endocrinology 147(11):5139–5146
- Hormonal induction of all stages of spermatogenesis in vitro in the male Japanese eel (Anguilla japonica). Proc Natl Acad Sci USA 88:5774–5778
- 17α,20 β Dihydroxy-4-pregnen-3-one: plasma levels during sexual maturation and in vitro production by the testes of amago salmon (Oncorhynchus rhodurus) and rainbow trout (Salmo gairdneri). Gen Comp Endocrinol 51:106–11
- Steroid profiles during spawning in male common carp. Gen Comp Endocrinol 80:223–231
- 11 β-Hydroxysteroid dehydrogenase complementary deoxyribonucleic acid in rainbow trout: cloning, sites of expression, and seasonal changes in gonads. Endocrinology 144:2534–2545
- 11 β –Hydroxysteroid dehydrogenase is a predominant reductase in intact Leydig cells. J Endocrinol 159:233–238
- Large-scale transcriptome sequencing reveals novel expression patterns for key sex-related genes in a sex-changing fish. Biology of Sex Differences 6:26
- Sex Steroids and Their Involvement in the Cortisol-Induced Inhibition of Pubertal Development in Male Common Carp, BIOLOGY OF REPRODUCTION 67, 465–472
- Natural sex change in fish Current Topics in Developmental Biology, Volume 134
- Absence of 11-keto reduction of cortisone and 11-ketotestosterone in the model organism zebrafish Journal of Endocrinology 232,323–335
- Endocrine disruptors and other inhibitors of 11b-hydroxysteroid dehydrogenase 1 and 2: Tissue-specific consequences of enzyme inhibition.Journal of Steroid Biochemistry & Molecular Biology 155(Pt B):207-16.